Pathway figure: Protein-protein interaction (PPI) network analysis related to IMP and IMF and identification of their major effect genes
Paper: Integrated transcriptomic analysis unveils molecular mechanisms regulating meat quality in newly improved black goat breeds. Yong Long, et al. NPJ Sci Food. 2025;9(NA). PMC12234997, F5
Possible Homo sapiens genes, matched automatically to the figure's text: PFKFB4, PGM1, ACAA2, CPT2, PFKM, ASPA, FBP2, CARNS1, AMPD3, GADL1, ADSS1, PKM, FGFR3, RAC2, PYGL, COL4A1, ACADL, PRKCZ, ENO3, NRAS, ADCY7, PDE4D, MT-ND4L, ALDH3B1, ABAT, NDUFB11, ALDH2, EFNA4, LAMA2, PIK3R3, GPAM, ELOVL5, ITGB6, ADCY6, MT-ND2, MBOAT2, NTF4, PPP2R2A, CAMK2G, MAP3K5, NDUFB1, MT-CYB, PLCB1, MT-ATP6, VEGFA, AKT1, TEK, OGT, LPL, RYR2, COX6A2, GAMT, NDUFA6, PPP3CA, CRKL, FOXO3, CASP9, LIPG, MDM2, ANGPT1, IL1B, CD36, SGK1, BCL6, IRF1, INHBB, CKB, MT-CO1, NDUFS6, CKM, NOS2, HDDC3, GPT, GALK1, CBS, CCNG2, LAMTOR3, IL33, IL2RB, CXCL9, CXCL12, ACKR4, GPT2, COL4A2, ACVR1, ATP6V1F, IL7R, CCL14, KCNMB4

Caption: A Protein-protein interaction (PPI) network diagram of DEGs enriched in IMF-related pathways; B Protein-protein interaction (PPI) network diagram of DEGs enriched in IMP-related pathways The node represents DEGs and lines represent interactions between two genes. The larger the node and the darker the color, the larger the degree value in Cytoscape
